# CaMK4

Organism: Helix pomatia
Source: iPTMnet
Note: the organism is that of the substrates

Substrates (phosphorylation sites) (1):
- SYN: S9 (UniProt); PMID 17726061
